SMO (smoothened, frizzled family receptor)
Signalling relations curated in SPIKE. Organism: Homo sapiens.

- Member of: TASTE2 (family)
- Upstream: GRK2 activates (+) SMO by phosphorylation [Chen 2004, PMID 15618519]
- Upstream: MIR326 inhibits (-) SMO [Ferretti 2008, PMID 18756266]
- Upstream: mir-125b inhibits (-) SMO [Ferretti 2008, PMID 18756266]
- Upstream: MIR324 inhibits (-) SMO [Ferretti 2008, PMID 18756266]
- Upstream: MIR125B1 inhibits (-) SMO by mrna stability [Ferretti 2008, PMID 18756266]
- Upstream: PTCH1 inhibits (-) SMO by indirect [Ayers 2010, PMID 20207148] [Hoff 2006, PMID 20076617]
- Upstream: calciol inhibits (-) SMO by physical interaction [Hoff 2006, PMID 20076617]
- Interacts with: PTCH2 [PMID 9811851]; ARRB2 [PMID 15618519]; PTCH1 [PMID 9811851]; BCL6 (Y2H) [PMID 17145710]